Type: small molecule
Organism: Homo sapiens

Targets:
- [this small molecule] up-regulates the activity of HCRTR1 by chemical activation. PMID 31160049
- [this small molecule] up-regulates the activity of HCRTR2 by chemical activation. PMID 31160049

Regulator: Orexin A
Identifier: CHEBI:80319